Equation: all-trans-hexaprenyl diphosphate = beta-hexaprene + diphosphate
Participants:
- all-trans-hexaprenyl diphosphate [all-trans-hexaprenyl diphosphate(3−)]: CHEBI:58179; formula C30H49O7P2, charge -3; SMILES CC(C)=CCC/C(C)=C/CC/C(C)=C/CC/C(C)=C/CC/C(C)=C/CC/C(C)=C/COP(=O)([O-])OP(=O)([O-])[O-]
- beta-hexaprene [β-hexaprene]: CHEBI:138227; formula C30H48, charge 0; SMILES C=CC(=C)CC/C=C(\C)CC/C=C(\C)CC/C=C(\C)CC/C=C(\C)CCC=C(C)C
- diphosphate [diphosphate(3−)]: CHEBI:33019; formula HO7P2, charge -3; SMILES O=P([O-])([O-])OP(=O)([O-])O
Reaction SMILES (left to right): CC(C)=CCC/C(C)=C/CC/C(C)=C/CC/C(C)=C/CC/C(C)=C/CC/C(C)=C/COP(=O)([O-])OP(=O)([O-])[O-]>>C=CC(=C)CC/C=C(\C)CC/C=C(\C)CC/C=C(\C)CC/C=C(\C)CCC=C(C)C.O=P([O-])([O-])OP(=O)([O-])O
Status: approved, chemically balanced.

Enzymes curated in Swiss-Prot (1 proteins, 1 organisms):
- Shouchella clausii (Alkalihalobacillus clausii): bcl-ts (M5AW86; experimental; PMID:23554321, PMID:25882275)

Literature: PMID:25882275, PMID:23554321

Enzyme classification: EC 4.2.3.188, beta-geranylfarnesene synthase
Cross-references: MetaCyc RXN-18979; KEGG R11854
Rhea entry RHEA:54504.
